Peptidoglycan degradation in Clostridium acetobutylicum (strain ATCC 824 / DSM 792 / JCM 1419 / IAM 19013 / LMG 5710 / NBRC 13948 / NRRL B-527 / VKM B-1787 / 2291 / W)

Class: Cell wall degradation

Member: L-Ala-D/L-Glu epimerase, gene CA_C0192, UniProt Q97MK4, EC 5.1.1.20
  L-alanyl-L-glutamate = L-alanyl-D-glutamate [RHEA:28394] PMID:11747447
  Cofactors: Mg(2+)
  Function: Catalyzes the epimerization of L-Ala-D-Glu to L-Ala-L-Glu and has probably a role in the metabolism of the murein peptide, of which L-Ala-D-Glu is a component. Is also able to catalyze the epimerization of L-Ala-D-Asp.
